Delmitide acetate (USAN)
KEGG drug D08902

Properties
* Formula: C59H105N17O11. C2H4O2
* Exact mass: 1287.8391
* Mol weight: 1288.62

Efficacy
* Antidiarrheal

Comment
* Delmitide is an d-amino acid decapeptide with potent immunosuppressive activity.
* Treatment of chemotherapy-induced diarrhea

Cross-references
* CAS: 501019-16-5
* PubChem: 96025585
* LigandBox: D08902
